Protein complexes predicted from mass spectrometry experiments, hu.MAP 3.0, confidence level 6 of 6 (1 is the highest)
Organism: Homo sapiens

Complex 12481.1: KIR2DS2, KIR2DS3, KIR2DS5, KIR2DS1, SLC9A9
Complex 12482.1: ASIC2, HS2ST1, NMNAT3, KCNK4
Complex 12483.1: EEF2, PRDX2, PRDX1, KRTAP13-2
Complex 12484.1: ALDH9A1, RDH12
Complex 12485.1: GOLGA6B, PML, ZNF784
Complex 12486.1: NRP1, ODF2, TMEM116
Complex 12487.1: SLC12A8, XKR6, SLC27A3
Complex 12488.1: KDM4A, CCL19
Complex 12489.1: GDNF, GID4
Complex 12490.1: RRM1, FOXM1, FBXO48, RRM2B, HROB
Complex 12491.1: RAB19, ATG12, RAB33A, SPIDR, ZSWIM7, ATG16L1, SWSAP1, TECPR1, ATG16L2, RAB33B, ATG5, ATG3
Complex 12492.1: CWC25, CYTH4
Complex 12493.1: EIF2D, SLC25A42, SLC49A4, SLC22A4
Complex 12494.1: ADAM23, ADAM11, LGI1, ELF2, IGFL3
Complex 12495.1: LRRC14B, LETM1
Complex 12496.1: CNTN2, ARHGAP31, FBXO10
Complex 12497.1: SPANXN5, DESI1
Complex 12498.1: PLB1, BAIAP2L2, CSGALNACT2, LMBRD1, ASIC5
Complex 12499.1: SPINK4, HTRA1, OPTC
Complex 12500.1: LONP1, DALRD3, SPMIP8, PYROXD2, SETD9, CFAP68
Complex 12501.1: PHLPP1, USP12, VSX2, USP46, DMWD, SGO1, PHLPP2, DNAAF11, TSPYL6, WDR48, WDR20, RAD51AP1, KDM5B
Complex 12502.1: HIGD1C, ALDH2, ALDH1B1
Complex 12503.1: RFX1, FOXN2, RFX2, RFX3, CDK20, LTO1, FOXJ1, FAM149B1, TBC1D32, YAE1, FBXL3, CFAP20
Complex 12504.1: MIF, ARHGDIA, PARK7
Complex 12505.1: ALDOA, ALDOB, ALDOC, RDX, TREML1
Complex 12506.1: CHEK1, TBCA, TDP2, DUT, USP5, RPIA, P51784, GPSM2, DUSP2, TCEAL1, INSC, NOTCH2NLA, SPMIP5, GTSF1, ZUP1, TCEAL4, SCNM1, POGK, SBNO2, KDM3A
Complex 12507.1: TSPAN9, SLC25A52, PDPN, DCPS, IMMP2L, EVA1A, SLC38A7, EVA1B, CA14
Complex 12508.1: UPK3BL2, KCNJ11, TMEM97, TMTC2, OR10J5, B3GNT4, OPA3, PCDHB16, PCDHB8, PCDHB10, PCDHGB4, MYRF, PCDHB9, PCDHB7, PCDHB6, PCDHB5, PCDHB4, PCDHB3, PCDHB2, PCDHB13, PCDHB12, PCDHB11, PCDHGB5, PCDHGB3, PCDHGB2, PCDHGA6, PCDHGA5
Complex 12509.1: JTB, STEAP3, SLC39A13
Complex 12510.1: UNG, ADNP2, GDPGP1
Complex 12511.1: EEF2K, HSPA12A, HOXB1, AKAP12, HSPA12B, STK33, ARHGAP35
Complex 12512.1: DNM1, LYPD6, DNM3
Complex 12513.1: RNF113A, MAP3K7, NR3C2, ZBTB25, SFTPD, TAB1, CARNMT1, TAB3, ZBTB2, DCANP1, LENG9, TAB2, ANGPTL2
Complex 12514.1: SUOX, COX17, CHCHD5
Complex 12515.1: GXYLT2, BST1, IMMP1L, SLC24A3, MGAT4C, PCSK1N
Complex 12516.1: TMEM147, TMEM222, PACC1, NANS
Complex 12517.1: GGT5, MVK, SPACA4, EPSTI1, TRNT1
Complex 12518.1: NMB, RNF123, DEFB125, PNPLA1, UBAC1, REG4, PLA2G2D
Complex 12519.1: CLIC2, SEPHS1, CLIC6, CLIC5, CLIC4
Complex 12520.1: ESPN, C6orf132, PDE12, BAIAP2L1
